17-O-Acetylnorajmaline (cpd08613) in ModelSEED biochemistry

formula C21H26N2O3, charge 0, mass 355.0; SMILES CC[C@H]1[C@@H]2C[C@H]3[C@@H]4Nc5ccccc5[C@]45C[C@@H](C2[C@H]5OC(C)=O)N3[C@@H]1O; InChIKey VAOXSMUPPRUEKF-VFHMDEBLSA-N

Synonyms: (2beta,7beta,16xi,17R,20beta,21alpha)-21-hydroxy-2,7,19,20-tetrahydro-7,17-cyclosarpagan-4-ium-17-yl acetate; acetylnorajmaline

KEGG C11809; MetaCyc 17-O-ACETYLNORAJMALINE; ChEBI 77725

Consumed in:
- NADP + 17-O-Acetylnorajmaline <=> NADPH + H+ + 1,2-Dihydrovomilenine (rxn04109, EC 1.3.1.73)
- H2O + 17-O-Acetylnorajmaline <=> Acetate + H+ + Norajmaline (rxn04110, EC 3.1.1.80)
- 17-O-Acetylnorajmaline <=> acetylajmaline (rxn24701)
- 17-O-Acetylnorajmaline <=> Norajmaline (rxn24702)
- S-Adenosyl-L-methionine + 17-O-Acetylnorajmaline <=> S-Adenosyl-homocysteine + 17-O-Acetylajmaline (rxn43387)
- H2O + 17-O-Acetylnorajmaline <=> Acetate + H+ + norajmaline (rxn49574)
- NADP + 17-O-Acetylnorajmaline <=> NADPH + H+ + (20alphaS)-19,20--dihydrovomilenine (rxn57205)